NVP-TAE684-resistant ALK mutants

Organism: Homo sapiens
Source: Reactome R-HSA-9717301

Parent pathway: Drug resistance of ALK mutants

NVP TAE684 is a second generation tyrosine kinase inhibitor with activity against some ALK mutants, including some that show resistance to crizotinib (George et al, 2008; Sasaki et al, 2011; Heuckmann et al, 2011; Ceccon et al, 2013). This pathway describes ALK mutants that show resistance to inhibition by NVP TAE684.
References, PMID: 21948233, 21791641, 23239810, 18923525

Steps:

Step 1. NVP-TAE684-resistant ALK mutants don't bind NVP-TAE684
The following ALK mutants are resistant to inhibiton by NVP-TAE684
ALK L1152R: Sasaki et al, 2011
ALK T1171N: Ceccon et al, 2013
ALK L1198P: Heuckmann et al, 2011
ALK D1203N: Heuckmann et al, 2011
ALK A1234T: George et al, 2008
Failed reaction: it does not take place, and no products form. Normal inputs: TAE684 [cytosol] + NVP-TAE684-resistant ALK mutants [plasma membrane]
Where:
  TAE684 = NVP-TAE684 [Guide to Pharmacology:5714]
  NVP-TAE684-resistant ALK mutants = any of ALK L1152R dimer, ALK I1171N dimer, ALK L1198P dimer, ALK D1203N dimer, ALK A1234T dimer
  ALK L1152R dimer = complex of 2 ALK L1152R
  ALK I1171N dimer = complex of 2 ALK I1171N
  ALK L1198P dimer = complex of 2 ALK L1198P
  ALK D1203N dimer = complex of 2 ALK D1203N
  ALK A1234T dimer = complex of 2 ALK A1234T
References, PMID: 21948233, 21791641, 23239810, 18923525

Participating genes (1): ALK